Pathway figure: Shikimate pathway and its associated biosynthesis pathways
Paper: Use of Shotgun Metagenomics and Metabolomics to Evaluate the Impact of Glyphosate or Roundup MON 52276 on the Gut Microbiota and Serum Metabolome of Sprague-Dawley Rats. Robin Mesnage, et al. Environ Health Perspect. 2021 Jan;129(1):017005. PMC7839352, F1

Caption: The shikimate pathway and its associated biosynthesis pathways. Information about the biosynthetic pathway associated with the shikimate pathways metabolites were retrieved from the KEGG Orthology database. Note: EPSPS, enolpyruvylshikimate-3-phosphate synthase; KEGG, Kyoto Encyclopedia of Genes and Genomes.
